MNXR180373: TR_met325_c_x

Reaction: 3-oxo-3-phenylpropanoate [side 1] = C07114 [side 2]
Not balanced or not checked. Transport between compartments.
Compounds:
- 3-oxo-3-phenylpropanoate (MNXM3171; chebi:22731), C9H7O3, charge -1, SMILES O=C([O-])CC(=O)C1=CC=CC=C1
- C07114 (MNXM496888; seedM:cpd29942)

The same reaction in each source database:
- ModelSEED rxn33792 (TR_met325_c_x): C07114 [outside] = Benzoyl acetate [inside]
- ModelSEED rxn33796 (TR_met325_c_r): C07114 [outside] = Benzoyl acetate [inside]
- ModelSEED rxn33797 (TR_met325_c_p): C07114 [outside] = Benzoyl acetate [inside]
- ModelSEED rxn33799 (TR_met325_c_m): C07114 [outside] = Benzoyl acetate [inside]
